Subunit: APOBEC1
Organism: Homo sapiens

Complexes listed under this subunit:
- APOBEC1 x8 [PDB; PDB:6x91]